4-Pentylphenol
KEGG compound C14466
Also called: 4-n-Pentylphenol; p-Amylphenol

Properties
  Formula: C11H16O
  Exact mass: 164.1201
  Mol weight: 164.2441

Classification
  Lipids > PK  Polyketides > PK15 Phenolic lipids > PK1501 Alkyl phenols and derivatives

Cross-references
  CAS: 14938-35-3
  PubChem: 17395466
  ChEBI: 34441
  NIKKAJI: J34.565B
